Curated chemical-gene interactions, Comparative Toxicogenomics Database
Organism: Homo sapiens

The compound results in increased expression of mRNA:
- EREG, IL24, PTGS2, SLPI (PMID 32816093)

Compound: Ketorolac Tromethamine (MeSH D020911)
